Ligand: crozbaciclib
Type: synthetic organic

Targets:
- cyclin dependent kinase 4 [CDK4] (inhibitor, inhibition; pIC50 8.5; human; PMID 29247857)
- cyclin dependent kinase 6 [CDK6] (inhibitor, inhibition; pIC50 9.0; human; PMID 29247857)